Curated chemical-gene interactions, Comparative Toxicogenomics Database
Organism: Rattus norvegicus

The compound results in increased activity of protein:
- Ache (PMID 20396698)

Effects on cell and tissue processes:
- the compound results in increased regulation of blood pressure, in Hippocampus (PMID 1874274)

Compound: aceclidine (MeSH C084650)
